HHY1 (SGD:S000000785)
GO-CAM causal activity model. Organism: Saccharomyces cerevisiae S288C.

Annotated activities:
- HHY1 has no recorded biological process [GO_REF:0000015]
- HHY1 has no recorded molecular function [GO_REF:0000015]
Other statements:
- HHY1 (located in membrane) [PMID 12524434]